Automatic matches of the figure's words to Homo sapiens gene names (unchecked): ANXA1, ALOX5, MT-CO1, GSTP1, PTGR1, PGD, PGF, LTB

Caption: Inhibitors of prostaglandin synthesis in uterine fluid of pregnant mares. Eicosanoid pathway, adapted from Wikipedia. Proteins found to be upregulated in the uterine fluid of pregnant mares are marked in red.
Paper: Proteins involved in embryo-maternal interaction around the signalling of maternal recognition of pregnancy in the horse. Katrien Smits, et al. Sci Rep. 2018;8:5249. PMC5869742, F7
Pathway figure: Inhibitors of prostaglandin synthesis in uterine fluid of pregnant mares
